phenanthrene
organism not stated, Comparative Toxicogenomics Database, MeSH C031181

Phenanthrene results in decreased activity of protein:
- CYP1A1, CYP1A2 (PMID 19563207)
